Pathway: L-histidine degradation into L-glutamate
Organism: Vibrio atlanticus (strain LGP32) (Vibrio splendidus (strain Mel32))

Class: Amino-acid degradation

Sub-pathway: N-formimidoyl-L-glutamate from L-histidine
Step 2 of 3: Urocanate hydratase, gene hutU (VS_1217), UniProt B7VMU2, EC 4.2.1.49
  4-imidazolone-5-propanoate = trans-urocanate + H2O [RHEA:13101]
  Cofactors: NAD(+)
  Location: Cytoplasm
  Evidence for the pathway: by sequence model
